A drug

## Properties
- Formula: C19H28N2O4
- Exact mass: 348.2049
- Mol weight: 348.44

## Efficacy
- Anti-ulcerative, H2 receptor antagonist

## Targets
- HRH2

## Pathways of the targets
- Calcium signaling pathway (hsa04020)
- Neuroactive ligand-receptor interaction (hsa04080)
- Gastric acid secretion (hsa04971)

## Interactions
- Drug interaction

## Class
- Gastrointestinal agent
- DG01975  Agents for peptic ulcer
- DG01481  Histamine receptor H2 antagonist

Name of this drug: Roxatidine acetate (BAN)
KEGG drug D08495

## Classification
- Anatomical Therapeutic Chemical (ATC) classification > A ALIMENTARY TRACT AND METABOLISM > A02 DRUGS FOR ACID RELATED DISORDERS > A02B DRUGS FOR PEPTIC ULCER AND GASTRO-OESOPHAGEAL REFLUX DISEASE (GORD) > A02BA H2-receptor antagonists > A02BA06 Roxatidine
- Drug groups > Gastrointestinal agent > DG01975  Agents for peptic ulcer > DG01481  Histamine receptor H2 antagonist > DG00019  Roxatidine
- Target-based classification of drugs > G Protein-coupled receptors > Rhodopsin family > Histamine > HRH2

## Comment
- ATC code: A02BA06
- Chemical structure group: DG00019
- Product (DG00019): D01467<JP>

## Cross-references
- CAS: 78628-28-1
- PubChem: 96025180
- ChEBI: 94758
- LigandBox: D08495
- NIKKAJI: J239.614I
